SBML model, repository sybila/biodivine-boolean-models: Bordetella bronchiseptica

Publication: PMID 22253585

Co-infections alter the host immune response but how the systemic and local processes at the site of infection interact is still unclear. The majority of studies on co-infections concentrate on one of the infecting species, an immune function or group of cells and often focus on the initial phase of the infection. Here, we used a combination of experiments and mathematical modelling to investigate the network of immune responses against single and co-infections with the respiratory bacterium Bordetella bronchiseptica and the gastrointestinal helminth Trichostrongylus retortaeformis. Our goal was to identify representative mediators and functions that could capture the essence of the host immune response as a whole, and to assess how their relative contribution dynamically changed over time and between single and co-infected individuals. Network-based discrete dynamic models of single infections were built using current knowledge of bacterial and helminth immunology; the two single infection models were combined into a co-infection model that was then verified by our empirical findings. Simulations showed that a T helper cell mediated antibody and neutrophil response led to phagocytosis and clearance of B. bronchiseptica from the lungs. This was consistent in single and co-infection with no significant delay induced by the helminth. In contrast, T. retortaeformis intensity decreased faster when co-infected with the bacterium. Simulations suggested that the robust recruitment of neutrophils in the co-infection, added to the activation of IgG and eosinophil driven reduction of larvae, which also played an important role in single infection, contributed to this fast clearance. Perturbation analysis of the models, through the knockout of individual nodes (immune cells), identified the cells critical to parasite persistence and clearance both in single and co-infections. Our integrated approach captured the within-host immuno-dynamics of bacteria-helminth infection and identified key components that can be crucial for explaining individual variability between single and co-infections in natural populations.

Compartments: cytosol

Species
- IL10I: symbol S_1; initial 0; levels 0-1. Interleukin 10 in lungs/small intestine (mouse) UniProt AccessionID: P18893
- Th1I: symbol S_2; initial 0; levels 0-1. T helper cells subtype I in lungs/small intestine (mouse)
- TTSSI: symbol S_3; initial 0; levels 0-1. Type three secretion system in the lungs (mouse)
- Th2I: symbol S_4; initial 0; levels 0-1. Th2 cells in lungs/small intestine (mouse)
- AP: symbol S_5; initial 0; levels 0-1. Activated phagocytes
- IFNgII: symbol S_6; initial 0; levels 0-1. Interferon gamma in systemic compartment (mouse) more info: http://www.ncbi.nlm.nih.gov/mesh/68007371
- DCI: symbol S_7; initial 0; levels 0-1. Dendritic cells in lungs/small intestine, for more info: http://www.ncbi.nlm.nih.gov/mesh/68003713
- PIC: symbol S_8; initial 0; levels 0-1. Pro-inflammatory cytokines (mouse) for more info: http://www.ncbi.nlm.nih.gov/mesh/68016207
- NE: symbol S_9; initial 0; levels 0-1. Recruited neutrophils (mouse) for more info: http://www.ncbi.nlm.nih.gov/mesh/68009504
- Oag: symbol S_10; initial 0; levels 0-1. O-antigen (mouse) for more info: http://www.ncbi.nlm.nih.gov/mesh/68019081
- MPI: symbol S_11; initial 0; levels 0-1. Macrophages in the lungs (mouse) for more info: http://www.ncbi.nlm.nih.gov/mesh/68008264
- IFNgI: symbol S_12; initial 0; levels 0-1. Interferon gamma in lungs/small intestine (mouse)
- TrII: symbol S_13; initial 0; levels 0-1. T regulatory cells in systemic compartment (mouse) for more info: http://www.ncbi.nlm.nih.gov/mesh/68050378
- EC: symbol S_14; initial 0; levels 0-1. Epithelial cells in lung/intestine (mouse) for more info: http://www.ncbi.nlm.nih.gov/mesh/68004847
- IL12II: symbol S_15; initial 0; levels 0-1. Interleukin 12 in systemic compartment (mouse)
- Bb: symbol S_16; initial 0; levels 0-1. respiratory bacterium Bordetella bronchiseptica
- IL12I: symbol S_17; initial 0; levels 0-1. Interleukin 12 in lungs/intestine (mouse)
- T0: symbol S_18; initial 0; levels 0-1. Naive T cells (mouse)
- TrI: symbol S_19; initial 0; levels 0-1. T regulatory cells in lungs/small intestine (mouse) for more info: http://www.ncbi.nlm.nih.gov/mesh/68050378
- IL4I: symbol S_20; initial 0; levels 0-1. Interleukin 4 in the small intestines/lungs (mouse) UniProt AccessionID: P07750
- DCII: symbol S_21; initial 0; levels 0-1. Dendritic cells in the systemic compartment, more info: http://www.ncbi.nlm.nih.gov/mesh/68003713
- PH: symbol S_22; initial 0; levels 0-1. Represents pH Phagocytosis (mouse) in coninfection for more info: http://www.ncbi.nlm.nih.gov/mesh/68010587 PH protein in the Drosophila segmentation model (2013)
- BC: symbol S_23; initial 0; levels 0-1. B-Lymphocytes. See link: http://www.ncbi.nlm.nih.gov/mesh/68001402
- AgAb: symbol S_24; initial 0; levels 0-1. Antigen-antibody complexes
- DP: symbol S_25; initial 0; levels 0-1. Referred to as DNE (dead neutrophils) in Thakar et. al paper
- Th2II: symbol S_26; initial 0; levels 0-1. Th2 cells in systemic compartment (mouse) for more info: http://www.ncbi.nlm.nih.gov/mesh/68018418
- IgG: symbol S_27; initial 0; levels 0-1. Antibody G (mouse)
- IL10II: symbol S_28; initial 0; levels 0-1. Interleukin 10 in systemic compartment (mouse) UniProt AccessionID: P18893
- IgA: symbol S_29; initial 0; levels 0-1. Antibody A (mouse)
- TTSSII: symbol S_30; initial 0; levels 0-1. Type three secretion system in systemic compartment (mouse)
- Th1II: symbol S_31; initial 0; levels 0-1. T helper cells subtype I in systemic compartment (mouse)
- IL4II: symbol S_32; initial 0; levels 0-1. Interleukin 4 in systemic compartment (mouse) UniProt AccessionID: P07750
- C: symbol S_33; initial 0; levels 0-1. Complement cascade for more info: http://www.ncbi.nlm.nih.gov/mesh/?term=complement+cascade

Logical rules
- IL10I: level 1 if S_4 = 1 and S_3 = 1 or S_19 = 1 or S_11 = 1; otherwise 0
   inputs: TrI (activates), Th2I (activates), MPI (activates), TTSSI (activates)
   Th2I in conjunction with TTSSI positively regulates IL10I [1]. TrI positively regulates IL10I [1]. MPI positively regulates IL10I [1].
- Th1I: level 1 if S_31 = 1; otherwise 0
   inputs: Th1II (activates)
   Th1II positively regulates Th1I [1].
- TTSSI: level 1 if S_16 = 1 and not (S_29 = 1 or S_27 = 1); otherwise 0
   inputs: IgG (inhibits), Bb (activates), IgA (inhibits)
   Bb activates TTSSI [1]. IgG inhibits TTSSI [1]. IgA inhibits TTSSI [1].
- Th2I: level 1 if S_26 = 1; otherwise 0
   inputs: Th2II (activates)
   Th2II positively regulates Th2I [1].
- AP: level 1 if S_27 = 1 and S_33 = 1 and S_16 = 1 and S_11 = 1 and S_2 = 1 or S_24 = 1 and S_11 = 1 and S_2 = 1 and S_16 = 1; otherwise 0
   inputs: IgG (activates), MPI (activates), C (activates), Th1I (activates), AgAb (activates), Bb (activates)
   Bb, MPI, and Th1I in combination with C and IgG activate AP [1]. Bb, MPI, and Th11 in combination with AgAb activate AP [1].
- IFNgII: level 1 if S_12 = 1; otherwise 0
   inputs: IFNgI (activates)
   IFNgI positively regulates IFNgII [1].
- DCI: level 1 if S_12 = 1 and S_16 = 1 or S_8 = 1 and S_16 = 1; otherwise 0
   inputs: IFNgI (activates), PIC (activates), Bb (activates)
   Bb in conjunction with IFNgI activates DCI [1]. Bb in conjunction with PIC positively regulates DCI [1].
- PIC: level 1 if S_25 = 1 and not (S_1 = 1) or S_14 = 1 and not (S_1 = 1) or S_5 = 1 and not (S_1 = 1); otherwise 0
   inputs: DP (activates), EC (activates), AP (activates), IL10I (inhibits)
   EC positively regulates PIC [1]. DP positively regulates PIC [1]. AP activates PIC [1]. IL10I negatively regulates PIC [1].
- NE: level 1 if S_8 = 1; otherwise 0
   inputs: PIC (activates)
   PIC positively regulates NE [1].
- Oag: level 1 if S_16 = 1; otherwise 0
   inputs: Bb (activates)
   Bb positively regulates Oag [1].
- MPI: level 1 if S_12 = 1 and S_16 = 1 or S_8 = 1 and S_16 = 1; otherwise 0
   inputs: IFNgI (activates), PIC (activates), Bb (activates)
   Bb in combination with PIC activates MPI [1]. Bb in combination with IFNgI activates MPI [1].
- IFNgI: level 1 if S_7 = 1 and not (S_20 = 1) or S_11 = 1 and not (S_20 = 1) or S_2 = 1 and not (S_1 = 1 or S_20 = 1); otherwise 0
   inputs: MPI (activates), IL4I (inhibits), Th1I (activates), DCI (activates), IL10I (inhibits)
   Th1I positively regulates IFNgI, while IL10I negatively regulates IFNgI and is dominant over Th1I activity [1]. MPI positively regulates IFNgI [1]. DCI positively regulates IFNgI [1]. IL4I negatively regulates IFNgI [1].
- TrII: level 1 if S_21 = 1 and S_18 = 1; otherwise 0
   inputs: T0 (activates), DCII (activates)
   DCII in conjunction with T0 positively regulate TrII [1].
- EC: level 1 if S_16 = 1; otherwise 0
   inputs: Bb (activates)
   Bb positively regulates EC [1].
- IL12II: level 1 if S_21 = 1 and S_18 = 1 and not (S_32 = 1); otherwise 0
   inputs: T0 (activates), DCII (activates), IL4II (inhibits)
   DCII in conjunction with T0 positively regulates IL12II [1]. IL4II negatively regulates IL12II [1].
- Bb: level 1 if S_16 = 1 and not (S_22 = 1); otherwise 0
   inputs: PH (inhibits), Bb (activates)
   Bb self regulates. PH negatively regulates Bb [1].
- IL12I: level 1 if S_21 = 1 and S_18 = 1 and not (S_32 = 1); otherwise 0
   inputs: T0 (activates), DCII (activates), IL4II (inhibits)
   DCII in conjunction with T0 positively regulates IL12I [1]. IL4II negatively regulates IL12I [1].
- T0: level 1 if S_21 = 1; otherwise 0
   inputs: DCII (activates)
   DCII positively regulates T0 [1].
- TrI: level 1 if S_13 = 1; otherwise 0
   inputs: TrII (activates)
   TrII positively regulates TrI [1].
- IL4I: level 1 if S_32 = 1; otherwise 0
   inputs: IL4II (activates)
   IL4II positively regulates IL4I [1].
- DCII: level 1 if S_7 = 1; otherwise 0
   inputs: DCI (activates)
   DCI positively regulates DCII [1].
- PH: level 1 if S_5 = 1 and S_16 = 1; otherwise 0
   inputs: AP (activates), Bb (activates)
   AP in conjunction with Bb activate PH [1].
- BC: level 1 if S_18 = 1 or S_23 = 1; otherwise 0
   inputs: T0 (activates), BC (activates)
   T0 positively regulates BC. BC positively regulates itself [1].
- AgAb: level 1 if S_29 = 1 and S_16 = 1 or S_27 = 1 and S_16 = 1; otherwise 0
   inputs: IgG (activates), Bb (activates), IgA (activates)
   Bb positively regulates AgAb in conjunction with IgG [1].  Bb positively regulates AgAb in conjunction with IgA [1].
- DP: level 1 if S_9 = 1 and S_3 = 1; otherwise 0
   inputs: TTSSI (activates), NE (activates)
   NE in conjuction with TTSSI positively regulate DP (DNE) [1].
- Th2II: level 1 if S_21 = 1 and S_18 = 1 and not (S_15 = 1); otherwise 0
   inputs: T0 (activates), DCII (activates), IL12II (inhibits)
   DCII in conjunction with T0 activates Th2II [1]. IL12II inhibites Th2II [1].
- IgG: level 1 if S_27 = 1 or S_23 = 1; otherwise 0
   inputs: IgG (activates), BC (activates)
   BC positively regulates IgG [1,2,3,4]. IgG positively regulates itself [1].
- IL10II: level 1 if S_1 = 1; otherwise 0
   inputs: IL10I (activates)
   IL10I positively regulates Il10II [1].
- IgA: level 1 if S_29 = 1 and S_16 = 1 or S_23 = 1 and S_16 = 1; otherwise 0
   inputs: BC (activates), Bb (activates), IgA (activates)
   Bb in conjunction with BC positively regulates IgA [1,2,3,4]. Bb in conjunction with IgA positively regulates IgA [1].
- TTSSII: level 1 if S_3 = 1; otherwise 0
   inputs: TTSSI (activates)
   TTSSI positively regulates TTSSII [1].
- Th1II: level 1 if S_21 = 1 and S_15 = 1 and S_18 = 1; otherwise 0
   inputs: T0 (activates), DCII (activates), IL12II (activates)
   DCII in conjuction with T0 and Il12II positively regulates Th1II [1].
- IL4II: level 1 if S_26 = 1 and not (S_15 = 1 or S_6 = 1) or S_21 = 1 and S_18 = 1 and not (S_15 = 1 or S_6 = 1); otherwise 0
   inputs: T0 (activates), DCII (activates), IFNgII (inhibits), IL12II (inhibits), Th2II (activates)
   DCII in conjunction with T0 positively regulates IL4II [1]. Th2II positively regulates IL4II [1]. IL12II negatively regulates IL4II [1]. IFNgII negatively regulates IL4II [1].
- C: level 1 if S_16 = 1 and not (S_10 = 1) or S_27 = 1 and S_24 = 1; otherwise 0
   inputs: IgG (activates), Oag (inhibits), AgAb (activates), Bb (activates)
   AgAb in conjunction with IgG positively regulates C [1]. Oag negatively regulates C [1]. Bb positively regulates C [1].